MNXR203140: reaction in the MetaNetX namespace

Reaction: 4 reduced [NADPH--hemoprotein reductase] + 2alpha-hydroxyl, 4beta-carboxyl motiol + 4 O2 = 4 oxidized [NADPH--hemoprotein reductase] + polytolypin + 5 H2O
Not balanced or not checked.
Compounds:
- reduced [NADPH--hemoprotein reductase] (MNXM1090405; rheaG:11964)
- 2alpha-hydroxyl, 4beta-carboxyl motiol (MNXM1411691; chebi:231460), C30H47O4, charge -1, SMILES CC(C)[C@H]1CC[C@@H]2[C@]1(C)CC[C@]1(C)C3=CC[C@@H]4[C@](C)(C[C@@H](O)[C@H](O)[C@@]4(C)C(=O)[O-])[C@H]3CC[C@@]21C
- O2 (MNXM735438; chebi:15379), O2, charge 0, SMILES O=O
- oxidized [NADPH--hemoprotein reductase] (MNXM1090406; rheaG:11965)
- polytolypin (MNXM1411692; chebi:231461), C30H44O7, charge -2, SMILES CC(C)[C@H]1CC[C@@H]2[C@]1(C)CC[C@]1(C)C3=CC[C@H]4[C@](C)(C(=O)[O-])[C@@H](O)[C@H](O)[C@@H](O)[C@]4(C(=O)[O-])[C@H]3CC[C@@]21C
- H2O (WATER; mnx:WATER), H2O, charge 0, SMILES [H]O[H]

The same reaction in each source database:
- Rhea 80227: 2alpha-hydroxyl, 4beta-carboxyl motiol + 4 reduced [NADPH--hemoprotein reductase] + 4 O2 = polytolypin + 4 oxidized [NADPH--hemoprotein reductase] + 5 H2O + 5 H(+)
